MNXR198342: reaction in the MetaNetX namespace

Reaction: hexadecanoate (MNXM108) + 2-(9Z-octadecenoyl)-3-hexadecanoyl-sn-glycerol (MNXM1368172) + H(+) (MNXM1) = 1,3-dihexadecanoyl-2-(9Z-octadecenoyl)glycerol (MNXM133744) + H2O (WATER)
Mass and charge balanced.
Compounds:
- hexadecanoate (MNXM108; chebi:7896), C16H31O2, charge -1, SMILES CCCCCCCCCCCCCCCC(=O)[O-]
- 2-(9Z-octadecenoyl)-3-hexadecanoyl-sn-glycerol (MNXM1368172; chebi:75546), C37H70O5, charge 0, SMILES CCCCCCCC/C=C\CCCCCCCC(=O)O[C@H](CO)COC(=O)CCCCCCCCCCCCCCC
- H(+) (MNXM1; mnx:PROTON), H, charge 1, SMILES [H+]
- 1,3-dihexadecanoyl-2-(9Z-octadecenoyl)glycerol (MNXM133744; chebi:75688), C53H100O6, charge 0, SMILES CCCCCCCC/C=C\CCCCCCCC(=O)OC(COC(=O)CCCCCCCCCCCCCCC)COC(=O)CCCCCCCCCCCCCCC
- H2O (WATER; mnx:WATER), H2O, charge 0, SMILES [H]O[H]

The same reaction in each source database:
- Rhea 40635: 1,3-dihexadecanoyl-2-(9Z-octadecenoyl)glycerol + H2O = 2-(9Z-octadecenoyl)-3-hexadecanoyl-sn-glycerol + hexadecanoate + H(+)
